AFF4: innate immunity interactions
Curated in InnateDB. Organism: Homo sapiens.

- GRK5 physically associates with AFF4 (physical association). pull down, epithelial cell, breast adenocarcinoma cell line, PMID 22952844